Organism: Homo sapiens
Source: DisGeNet, disease

Members (43):
ABCC8, AIFM1, BACH2, C1QTNF6, CASP12, CAT, CCL20, CD69, CHRM2, CLEC16A, CP, CRP, CTSH, DDIT3, FGF21, FOXP3, GLIS3, HLA-DQA1, HLA-DQB1, HLA-DRB1, HNF1A, HP, HSD11B2, IFNG, IGF1, IL10, IL19, IL20, IL27, IL2RA, INS, ITPR3, KCNJ11, NOS1, NOS3, OAS1, PAX4, PRKCQ, PTPN22, SLC11A1, SLC29A3, STAT3, TNF

Category: Brittle diabetes